pre-EJC complex (pre-EJC complex [nucleoplasm])
Signalling relations curated in SPIKE. Organism: Homo sapiens.
Generated from Reactome pre_EJC_complex__nucleoplasm_1

Complex with members: UPF3B, SRRM1, RNPS1, ALYREF, NFX1
Member of: Spliceosomal active C complex with lariat containi (complex); EJC complex (complex)